A KEGG ortholog group

[Pathways]
* Hedgehog signaling pathway - fly (map04341)

[Functional classification]
* KEGG Orthology (KO) > Brite Hierarchies > Protein families: genetic information processing > Transcription factors
* Transcription factors > Eukaryotic type > Zinc finger > Cys2His2 GLI-like

This ortholog is transcriptional activator cubitus interruptus.
KEGG ortholog K16799
Symbol: CI

[Genes in model organisms]
* Drosophila melanogaster (fruit fly): ci

[References]
* Hui CC and Angers S. Gli proteins in development and disease. Annu Rev Cell Dev Biol 27:513-37 (2011) PMID:21801010
* Zhang Y et al. Transduction of the Hedgehog signal through the dimerization of Fused and the nuclear translocation of Cubitus interruptus. Cell Res 21:1436-51 (2011) PMID:21844892
